# Hemoglobin HbF Variant 1 complex
Organism: Homo sapiens
Complex Portal accession: CPX-2932
Also called: fetal hemoglobin HbF complex; HBA1-HBG1 complex; HBA1-HBG1 heterotetramer; 2xHBA2:2xHBG1; HBA2-HBG1 complex; HBA2-HBG1 heterotetramer; HBA-HBG complex
Assembly: Heterotetramer

Fetal hemoglobin (HbF) complex is expressed in the fetal liver from around 9 weeks gestation until 4-5 week after birth. It can be detected for up to 6 months after birth. Binds and transports oxygen and carbon dioxide to/from the peripheral tissues. It replaces embryonic hemoglobins Gower-1 (CPX-2928) and hemoglobin HbE (Gower-2) (CPX-2927).

Properties: Two alpha chains and two gamma chains. Each chain has a heme b group attached to it containing either an Fe2+ or Fe3+ ion. Oxygen only binds to Fe2+ ions, not Fe3+ ions. CO2 binds directly to the protein chains and therefore does not compete with oxygen binding. Acetylation of Gly-2 converts Hb F to the minor Hb F1. MW = 64 kD

Gene Ontology: hemoglobin complex (GO:0005833); carbon dioxide binding (GO:1902670); oxygen binding (GO:0019825); oxygen transporter activity (GO:0005344); carbon dioxide transport (GO:0015670); oxygen transport (GO:0015671)

Components:
1. heme (CHEBI:30413), 4 copies
2. HBG1 (Hemoglobin subunit gamma-1, UniProt P69891), 2 copies
3. HBA1 (Hemoglobin subunit alpha, UniProt P69905), 2 copies

Disease: Heinz body anemia [MONDO:0007705]: a form of nonspherocytic hemolytic anemia of Dacie type I.; Hereditary persistence of fetal hemoglobin - beta-thalassemia (HPFH) [MONDO:0018749]: Characterized by high hemoglobin (Hb) F levels and an increased number of fetal-Hb-containing-cells.; Alpha-thalassemia [MONDO:0011399]: Alpha-thalassemia is an inherited hemoglobinopathy characterized by impaired synthesis of alpha-globin chains leading to a variable clinical picture depending on the number of affected alleles. The disease can be classified into clinical subtypes of increasing severity: silent alpha thalassemia, alpha thalassemia trait (or alpha thalassemia minor), hemoglobin H disease (HbH, [Orphanet:93616]), and Hb Bart's hydrops fetalis [Orphanet:163596]. A rare form called alpha-thalassemia-intellectual deficit syndrome linked to chromosome 16 (16p13.3) has also been identified. Alpha thalassemia trait causes microcytosis and hypochromia with absent or mild anemia (often detected on routine blood tests), generally with no other symptoms. HbH patients develop moderate hemolytic anemia with variable amounts of HbH along with occasionally severe splenomegaly, sometimes complicated by hypersplenism. Hb Bart's hydrops fetalis involves a severe deficiency in alpha-globin with serious developmental implications. Alpha-thalassemia-intellectual deficit syndrome is characterized by very mild to severe anemia associated with developmental abnormalities.
Comment: As the two gamma chains only differ by one amino acid residue crystal PDB AC:1fdh is used here as evidence for the existence of the complex.
Evidence: biological system reconstruction evidence based on paralogy evidence used in manual assertion (ECO:0005546)
References: PMID 19740759, PMID 881729